# Membranoproliferative glomerulonephritis
KEGG disease H01726
Category: Immune system disease; Urinary system disease

Membranoproliferative glomerulonephritis (MPGN) represents a pattern of glomerular injury, characterized by mesangial proliferation and expansion, lobularization of the glomerular tufts, and double contours. Classification of MPGN has been updated in the 2010s and is now categorized according to the immunofluorescence microscopy findings. MPGN is now recognized as follows: Immunocomplexes-associated MPGN with complement over activation; MPGN with intramembranous dense deposits; and C3 glomerulopathy.

## Genes
* CFH (complement factor H)
* CFHR5 (complement factor H related 5)
* DGKE (diacylglycerol kinase epsilon)

## Pathways
* Complement and coagulation cascades (hsa04610)

## Subgroups
* Dense deposit disease (DDD)
* C3 glomerulopathy (C3G)
* Immunoglobulin-mediated membranoproliferative glomerulonephritis

## Classification
* Human diseases in ICD-11 classification > 21 Symptoms, signs or clinical findings, not elsewhere classified > Symptoms, signs or clinical findings of the genitourinary system > Clinical findings in specimens from the urinary system > MF8Y  Other specified clinical findings in specimens from the urinary system

## Cross-references
* ICD-11: MF8Y
* MeSH: D015432
* OMIM: 609814 614809 615008

## References
* Lionaki S et al. Understanding the complement-mediated glomerular diseases: focus on membranoproliferative glomerulonephritis and C3 glomerulopathies. APMIS 124:725-35 (2016) doi:10.1111/apm.12566
* Salvadori M and Rosso G. Reclassification of membranoproliferative glomerulonephritis: Identification of a new GN: C3GN. World J Nephrol 5:308-20 (2016) doi:10.5527/wjn.v5.i4.308
* Floege J and Amann K. Primary glomerulonephritides. Lancet 387:2036-48 (2016) doi:10.1016/S0140-6736(16)00272-5
